Variant: STAT1 mutation
KEGG variant 6772v1, Homo sapiens
Type: Loss of function
Gene: STAT1  signal transducer and activator of transcription 1

[Variations]
  mutations; OmimVar: 600555

[Networks]
  JAK-STAT signaling (nt06518)

[Diseases]
  IFN-gamma/IL-12 axis (H00089)
  Chronic mucocutaneous candidiasis (H01109)

[References]
  Luo Y et al. JAK-STAT signaling in human disease: From genetic syndromes to clinical inhibition. J Allergy Clin Immunol 148:911-925 (2021) PMID:34625141
